Organism: Escherichia coli K-12
Cofactors: Pyridoxal 5'-phosphate
EC: 2.4.1.1
Copies in the complex: 2

Reactions catalysed
α-D-glucose-1-phosphate + Amylose <=> Phosphate + Glycogen
Maltotetraose + Phosphate => Maltotriose + α-D-glucose-1-phosphate

Function
Involved in phosphorylase activity. Phosphorylase is an important allosteric enzyme in carbohydrate metabolism. Enzymes from different sources differ in their regulatory mechanisms and in their natural substrates. However, all known phosphorylases share catalytic and structural properties.

Enzyme or complex: maltodextrin phosphorylase (Maltodextrin phosphorylase, malP, UniProt P00490)